AMP biosynthesis via salvage pathway in Cytophaga hutchinsonii (strain ATCC 33406 / DSM 1761 / CIP 103989 / NBRC 15051 / NCIMB 9469 / D465)

Class: Purine metabolism

Sub-pathway: AMP from adenine
Step 1 of 1: Adenine phosphoribosyltransferase, gene apt (CHU_2005), UniProt Q11TJ3, EC 2.4.2.7
  AMP + diphosphate = 5-phospho-alpha-D-ribose 1-diphosphate + adenine [RHEA:16609]
  Location: Cytoplasm
  Function: Catalyzes a salvage reaction resulting in the formation of AMP, that is energically less costly than de novo synthesis.
  Evidence for the pathway: by sequence model
